ISL1: innate immunity interactions
Curated in InnateDB. Organism: Homo sapiens.

- APP interacts with ISL1 (physical association). protein array, PMID 21832049